MNXR115508: cathepsin T

Reaction: larger subunit of tyrosine aminotransferase + H2O = smaller subunit of tyrosine aminotransferase
Not balanced or not checked.
EC numbers: 3.4.22.24 (cathepsin T)

The same reaction in each source database:
- MetaCyc 3.4.22.24-RXN: larger subunit of tyrosine aminotransferase + H2O => smaller subunit of tyrosine aminotransferase
- ModelSEED rxn18122 (cathepsin T; 3.4.22.24-RXN.c): H2O + larger-subunit-of-tyrosine-aminotransfer = Smaller-Subunit-Tyrosine-Aminotransfer
